Organism: Thermotoga maritima (strain ATCC 43589 / DSM 3109 / JCM 10099 / NBRC 100826 / MSB8)

Sub-pathway: S-methyl-5-thio-alpha-D-ribose 1-phosphate from S-methyl-5'-thioadenosine (hydrolase route)
Step 1 of 2: 5'-methylthioadenosine/S-adenosylhomocysteine nucleosidase, gene mtnN (TM_1129), UniProt Q9X0L3, EC 3.2.2.9
  S-adenosyl-L-homocysteine + H2O = S-(5-deoxy-D-ribos-5-yl)-L-homocysteine + adenine [RHEA:17805]
  S-methyl-5'-thioadenosine + H2O = 5-(methylsulfanyl)-D-ribose + adenine [RHEA:13617]
  5'-deoxyadenosine + H2O => 5-deoxy-D-ribose + adenine [RHEA:29859]
  Function: Catalyzes the irreversible cleavage of the glycosidic bond in both 5'-methylthioadenosine (MTA) and S-adenosylhomocysteine (SAH/AdoHcy) to adenine and the corresponding thioribose, 5'-methylthioribose and S-ribosylhomocysteine, respectively. Also cleaves 5'-deoxyadenosine, a toxic by-product of radical S-adenosylmethionine (SAM) enzymes, into 5-deoxyribose and adenine.
  Evidence for the pathway: by similarity

Sub-pathway: L-methionine from S-methyl-5-thio-alpha-D-ribose 1-phosphate
Step 1 of 6: Methylthioribose-1-phosphate isomerase, gene mtnA (TM_0911), UniProt Q9X013, EC 5.3.1.23
  5-(methylsulfanyl)-alpha-D-ribose 1-phosphate = 5-(methylsulfanyl)-D-ribulose 1-phosphate [RHEA:19989]
  Evidence for the pathway: by sequence model

Pathway: L-methionine biosynthesis via salvage pathway (amino-acid biosynthesis) in Thermotoga maritima (strain ATCC 43589 / DSM 3109 / JCM 10099 / NBRC 100826 / MSB8).
